Pathway figure: Clastokines produced by osteoclasts and osteoclast precursors and interaction with their receptors on cells from the osteoblast lineage
Paper: Current perspectives on the multiple roles of osteoclasts: Mechanisms of osteoclast–osteoblast communication and potential clinical implications. Valentina Daponte, et al. eLife. 2024 Apr 09;13(NA). PMC11003748, F2
Automatic matches of the figure's words to Homo sapiens gene names (unchecked): NFATC1, CTSK, SPHK1, EFNB2, SPNS2, EPHB4, RHO, STAT3, CTHRC1, WNT3A, RAC1, LIF, SLIT3, ROBO1, ROBO2, ROR2, LRP5, LIFR, CDH2, RUNX2, CTNNB1, BGLAP, SP7, COL1A1

Caption: The picture shows the pathways that were demonstrated to carry out clastokine anabolic function in vivo and their known interactions. However, many mechanisms and molecular players remain poorly understood
